A potential anti-tumor effect of leukotriene C4 through the induction of 15-hydroxyprostaglandin dehydrogenase expression in colon cancer cells
A potential anti-tumor effect of leukotriene C4 through the induction of 15-hydroxyprostaglandin dehydrogenase expression in colon cancer cells. Lubna M. Mehdawi, et al. Oncotarget. 2017 May 23;8(21):35033-35047. PMC5471032, Figure 7

LTC4, leukotriene C4; CysLTR2, cysteinyl leukotriene 2 receptor; JNKI1, c-Jun N-terminal kinase (JNK) inhibitor; AP-1 transcription factor.

Text mining of the figure suggests these Homo sapiens genes: MAPK10, MAPK9, MAP2K2, MAPK1, MAP2K1, MAPK8, SI, MAPK3
